PTGR2, prostaglandin reductase 2 (Homo sapiens)

Lipid-related gene in the LIPID MAPS Proteome Database (LMP006760). Gene ID 145482. UniProt Q8N8N7.

Synonyms: HEL-S-298; PGR2; ZADH1
Alternate names: prostaglandin reductase 2; PRG-2; 15-oxoprostaglandin 13-reductase; epididymis secretory protein Li 298; 15-oxoprostaglandin-delta13-reductase; zinc binding alcohol dehydrogenase, domain containing 1; zinc-binding alcohol dehydrogenase domain-containing protein 1
Map Location: 14q24.3
EC Number: 1.3.1.48
Summary: This gene encodes an enzyme involved in the metabolism of prostaglandins. The encoded protein catalyzes the NADPH-dependent conversion of 15-keto-prostaglandin E2 to 15-keto-13,14-dihydro-prostaglandin E2. This protein may also be involved in regulating activation of the peroxisome proliferator-activated receptor. Alternative splicing results in multiple transcript variants. [provided by RefSeq, Apr 2009]
Biophysicochemical Properties: Kinetic parameters: KM=11.21 uM for 15-keto-PGE2 ; KM=15.87 uM for NADPH ; Vmax=159 nmol/min/mg enzyme for 15-keto-PGE2 ; Vmax=67 nmol/min/mg enzyme for NADPH ;
Catalytic Activity: 11-alpha-hydroxy-9,15-dioxoprost-5-enoate + NAD(P)(+) = (5Z)-(13E)-11-alpha-hydroxy-9,15-dioxoprosta-5,13- dienoate + NAD(P)H.
Function: Functions as 15-oxo-prostaglandin 13-reductase and acts on 15-keto-PGE1, 15-keto-PGE2, 15-keto-PGE1-alpha and 15-keto- PGE2-alpha with highest activity towards 15-keto-PGE2. Overexpression represses transcriptional activity of PPARG and inhibits adipocyte differentiation (By similarity).
Similarity: Belongs to the NADP-dependent oxidoreductase L4BD family.
Subcellular Location: Cytoplasm .
Subunit: Monomer.
Tissue Specificity: Widely expressed.
GO function: 13-prostaglandin reductase activity (IEA); 15-oxoprostaglandin 13-oxidase activity (IDA)
GO process: prostaglandin metabolic process (IDA)
GO component: cytoplasm (IEA); extracellular vesicular exosome (IDA)
Domains: Alcohol dehydrogenase superfamily, zinc-type; Alcohol dehydrogenase, C-terminal; GroES (chaperonin 10)-like; NAD(P)-binding domain